Organism: Haemophilus somnus 2336
Source: RegPrecise 3
Regulator type: Transcription factor
Regulation mode: repressor (activator)
Size: 17 genes in 8 operons
Method: comparative genomics reconstruction; positions are relative to the first gene's start codon

Regulated operons:
Operon exbB-exbD-tonB
  Site: GAAATTAATTCTCAATAAC at -55 (score 4.6)
  exbB (HSM_1102): Ferric siderophore transport system, biopolymer transport protein ExbB
  exbD (HSM_1101): TonB system transport protein ExbD type-2/biopolymer transport protein
  tonB (HSM_1100): Ferric siderophore transport system, periplasmic binding protein TonB
Operon fbpA-fbpB-fbpC
  Site: AAGAATAATTCTTATTGAC at -93 (score 4.2)
  fbpA (HSM_1250): Ferric iron ABC transporter, iron-binding protein
  fbpB (HSM_1249): Ferric iron ABC transporter, permease protein
  fbpC (HSM_1248): Ferric iron ABC transporter, ATP-binding protein
Operon irp
  Site: AAAAATGATTATTGTTTTT at -71 (score 4.7)
  irp (HSM_1962): iron-regulated outer membrane protein/TonB-dependent receptor
Operon hpuB
  Site: AATTATAAGAACCATTCTC at -108 (score 4.5)
  hpuB (HSM_1988): Hemoglobin-haptoglobin utilization protein B
Operon hpuB-hpuB
  Sites: ATTAATAAGATTGATTCTT at -37 (score 4.1); AAGATTGATTCTTATTTTT at -31 (score 4.5)
  hpuB (HSM_0932): Hemoglobin-haptoglobin utilization protein B
  hpuB (HSM_0931): Hemoglobin-haptoglobin utilization protein B
Operon sitA-sitB-sitC-sitD
  Site: GATAATTATTGCTATTTAC at -103 (score 4.2)
  sitA (HSM_0199): Manganese ABC transporter, periplasmic-binding protein SitA
  sitB (HSM_0198): Manganese ABC transporter, ATP-binding protein SitB
  sitC (HSM_0197): Manganese ABC transporter, inner membrane permease protein SitC
  sitD (HSM_0196): Manganese ABC transporter, inner membrane permease protein SitD
Operon hugX-hugZ
  Sites: AAAAATTATAATAATTATC at -123 (score 5.1); ACAATTAAGAATAATTATC at -57 (score 4.3); AAGAATAATTATCATTTAT at -51 (score 4.9)
  hugX (HSM_1170): Putative heme iron utilization protein
  hugZ (HSM_1169): Putative heme iron utilization protein
Operon cjrC
  Sites: AATAATAATAAAAATTATT at -107 (score 4.6); AATAATAAAAATTATTATC at -104 (score 5.1); AAAAATTATTATCATTAAT at -98 (score 5)
  cjrC (HSM_0047): TonB-dependent receptor

Regulon: Fur regulon
Biological process: Iron homeostasis
Effector: Iron ion, (Fe2+)
Regulator family: FUR
Regulator locus tag: HSM_0352
Regulog: Fur - Pasteurellales
